RHEA:46376: acyl-lipid (n+3)-(Z)-desaturase (ferredoxin)

Enzyme classification: EC 1.14.19.23, acyl-lipid (n+3)-(Z)-desaturase (ferredoxin)
Equation: a (9Z)-octadecenoyl-containing glycerolipid + 2 reduced [2Fe-2S]-[ferredoxin] + O2 + 2 H(+) = a (9Z,12Z)-octadecadienoyl-containing glycerolipid + 2 oxidized [2Fe-2S]-[ferredoxin] + 2 H2O
Left side:
- a (9Z)-octadecenoyl-containing glycerolipid [oleoyl-containing glycerolipid]: CHEBI:88240; formula C18H33OR, charge 0; SMILES *C(=O)CCCCCCC/C=C\CCCCCCCC
- O2 [dioxygen]: CHEBI:15379; formula O2, charge 0; SMILES O=O
- 2 x reduced [2Fe-2S]-[ferredoxin]: GENERIC:10001; reactive part [2Fe-2S](1+) (CHEBI:33738)
- 2 x H(+) [hydron]: CHEBI:15378; formula H, charge 1; SMILES [H+]
Right side:
- a (9Z,12Z)-octadecadienoyl-containing glycerolipid [linoleoyl-containing glycerolipid]: CHEBI:88351; formula C18H31OR, charge 0; SMILES *C(=O)CCCCCCC/C=C\C/C=C\CCCCC
- 2 x oxidized [2Fe-2S]-[ferredoxin]: GENERIC:10000; reactive part [2Fe-2S](2+) (CHEBI:33737)
- 2 x H2O [water]: CHEBI:15377; formula H2O, charge 0; SMILES O
Reaction SMILES (left to right): *C(=O)CCCCCCC/C=C\CCCCCCCC.S1[Fe]S[Fe+]1.S1[Fe]S[Fe+]1.O=O.[H+].[H+]>>*C(=O)CCCCCCC/C=C\C/C=C\CCCCC.S1[Fe+]S[Fe+]1.S1[Fe+]S[Fe+]1.[H]O[H].[H]O[H]
Status: approved, chemically balanced.
Gene Ontology function: GO:0102850 acyl-lipid (n+3)-(Z)-desaturase (ferredoxin) activity
Cross-references: MetaCyc RXN-16036

Enzymes curated in Swiss-Prot (4 proteins, 4 organisms):
- Arabidopsis thaliana (Mouse-ear cress): FAD6, Omega-6 fatty acid desaturase, chloroplastic (P46312; experimental; PMID:7846158)
- Brassica napus (Rape): Omega-6 fatty acid desaturase, chloroplastic (P48627; experimental; PMID:8066133)
- Spinacia oleracea (Spinach): FAD6, Omega-6 fatty acid desaturase, chloroplastic (P48629; experimental; PMID:7948918)
- Glycine max (Soybean) (Glycine hispida): Omega-6 fatty acid desaturase, chloroplastic (P48628; by similarity)

Literature: PMID:16667689, PMID:7948918, PMID:11607123, PMID:7846158, PMID:8066133
